Organism: Homo sapiens
Source: ICELLNET v2

Ligand -> receptor pairs (+ joins subunits):
INS -> INSR (PMID 24633815)
IGFBP7 -> ISLR2 (PMID 32822567)
IGFBPL1 -> ISLR2 (PMID 32822567)
LEP -> ISLR2 (PMID 32822567)
LTF -> ISLR2 (PMID 32822567)
WFIKKN2 -> ISLR2 (PMID 32822567)

Ligand-side genes: IGFBP7 (Insulin-like growth factor-binding protein 7); IGFBPL1 (Insulin-like growth factor-binding protein-like 1); INS (Insulin); LEP (Leptin); LTF (Lactotransferrin); WFIKKN2 (WAP, Kazal, immunoglobulin, Kunitz and NTR domain-containing protein 2)
Receptor genes: INSR (Insulin receptor); ISLR2 (Immunoglobulin superfamily containing leucine-rich repeat protein 2)

Signalling family: Growth factor: Insulin family